Curated chemical-gene interactions, Comparative Toxicogenomics Database
Organism: Mus musculus

The compound results in decreased expression of protein:
- Ager, Bace1 (PMID 23541064)
- Cp (PMID 24013775)

The compound results in increased expression of protein:
- Snap25, Syp (PMID 23541064)

The compound results in decreased expression of mRNA:
- Ager (PMID 23541064)

The compound results in decreased cleavage of protein:
- App (PMID 23541064)

The compound results in decreased activity of protein:
- Sod1 (PMID 21140194)

The compound results in increased activity of protein:
- Sod1 (PMID 23541064)

Interactions in context:
- the compound results in decreased expression of and affects the localization of APP protein modified form (PMID 23541064)
- the compound inhibits the reaction [Copper results in decreased secretion of PPIA protein] (PMID 19635393)
- the compound results in decreased expression of and affects the localization of RELA protein (PMID 23541064)

Effects on cell and tissue processes:
- the compound affects blood vessel morphogenesis, in Blood Vessels (PMID 24013775)
- the compound results in decreased positive regulation of NF-kappaB transcription factor activity, in Brain (PMID 23541064)
- the compound results in increased positive regulation of T cell extravasation, in CD4-Positive T-Lymphocytes (PMID 24013775)

Compound: Trientine (MeSH D014266)
